MLC1: pathway-derived functional interactions
Reactome functional interaction network. Organism: Homo sapiens.

- MLC1 is acted on by [activation] CAPN1, MYLK, PPP1R12B, ROCK1.
- MLC1 is functionally linked, without direction, to [same complex] ITGB1, JAK2.
- MLC1 is inhibited by (-) [inhibition] CAST, CDK4, PRKAR1A, PRKAR2A, PRKAR2B.